# Guanine nucleotide-binding protein G(T) subunit gamma-T1 (gene GNGT1, UniProt P02698, BMDBP02199)

Organism: Bos taurus
Type: enzyme
General function: Involved in signal transducer activity
Specific function: Guanine nucleotide-binding proteins (G proteins) are involved as a modulator or transducer in various transmembrane signaling systems. The beta and gamma chains are required for the GTPase activity, for replacement of GDP by GTP, and for G protein-effector interaction.

## Pathways
Activation of cAMP-dependent protein kinase, PKA (SMP0108201); CXCR4 Signaling Pathway (SMP0120933); G-Protein Signaling Through Tubby Proteins (SMP0120943); Ion Channels and Their Functional Role in Vascular Endothelium (SMP0108207)

## Associated metabolites
Guanine